Triglycerides
Drosophila melanogaster, Comparative Toxicogenomics Database, MeSH D014280

Effects on cell and tissue processes:
- [Atrazine affects triglyceride homeostasis] which results in increased abundance of Triglycerides (PMID 31319158)
- [Dichlorvos affects triglyceride homeostasis] which results in decreased abundance of Triglycerides (PMID 31319158)
- SOD2 inhibits the reaction [[Atrazine affects triglyceride homeostasis] which results in increased abundance of Triglycerides] (PMID 31319158)
- [5-hydroxymethylfurfural affects triglyceride metabolic process] which results in decreased abundance of Triglycerides, in Embryo, Nonmammalian (PMID 38754806)
- [Ozone affects triglyceride metabolic process] which results in increased abundance of Triglycerides (PMID 39151609)
- [perfluorooctane sulfonic acid affects triglyceride metabolic process] which affects the abundance of Triglycerides (PMID 33774094)
- [perfluorooctane sulfonic acid affects triglyceride metabolic process] which results in increased abundance of Triglycerides, in Ovum (PMID 33774094)
